Pathway: chorismate biosynthesis
Organism: Streptococcus mutans serotype c (strain ATCC 700610 / UA159)

Class: Metabolic intermediate biosynthesis

Sub-pathway: chorismate from D-erythrose 4-phosphate and phosphoenolpyruvate
Step 2 of 7: 3-dehydroquinate synthase, gene aroB (SMU_779), UniProt Q8DUW2, EC 4.2.3.4
  7-phospho-2-dehydro-3-deoxy-D-arabino-heptonate = 3-dehydroquinate + phosphate [RHEA:21968]
  Cofactors: NAD(+), Co(2+), Zn(2+)
  Location: Cytoplasm
  Evidence for the pathway: by sequence model
Step 3 of 7: 3-dehydroquinate dehydratase, gene aroD (SMU_777), UniProt Q8DUW4, EC 4.2.1.10
  3-dehydroquinate = 3-dehydroshikimate + H2O [RHEA:21096]
  Function: Involved in the third step of the chorismate pathway, which leads to the biosynthesis of aromatic amino acids. Catalyzes the cis-dehydration of 3-dehydroquinate (DHQ) and introduces the first double bond of the aromatic ring to yield 3-dehydroshikimate.
  Evidence for the pathway: by sequence model
Step 4 of 7: Shikimate dehydrogenase (NADP(+)), gene aroE (SMU_778), UniProt Q8DUW3, EC 1.1.1.25
  shikimate + NADP(+) = 3-dehydroshikimate + NADPH + H(+) [RHEA:17737]
  Function: Involved in the biosynthesis of the chorismate, which leads to the biosynthesis of aromatic amino acids. Catalyzes the reversible NADPH linked reduction of 3-dehydroshikimate (DHSA) to yield shikimate (SA).
  Evidence for the pathway: by sequence model
Step 6 of 7: 3-phosphoshikimate 1-carboxyvinyltransferase, gene aroA (SMU_784), UniProt Q8DUV8, EC 2.5.1.19
  3-phosphoshikimate + phosphoenolpyruvate => 5-O-(1-carboxyvinyl)-3-phosphoshikimate + phosphate [RHEA:21256]
  Location: Cytoplasm
  Evidence for the pathway: by sequence model
Step 7 of 7: Chorismate synthase, gene aroC (SMU_780), UniProt Q8DUW1, EC 4.2.3.5
  5-O-(1-carboxyvinyl)-3-phosphoshikimate = chorismate + phosphate [RHEA:21020]
  Cofactors: FMNH2
  Evidence for the pathway: by sequence model
